TCF3
Type: protein
Organism: Homo sapiens
Identifier: P15923
Protein name: Transcription factor E2-alpha

Targets:
TCF3 up-regulates the activity of MYOD1 by binding. PMID 1649701
TCF3 is a component of MYOD/E12E47 (complex). PMID 18094043
TCF3 increases the expression of CDKN1A by transcriptional regulation (indirect). PMID 23684607
TCF3 increases the expression of NOTCH1 by transcriptional regulation (indirect). PMID 22577461
TCF3 represses the expression of BBC3 by transcriptional regulation (indirect). PMID 23684607
TCF3 represses the expression of CDH1 by transcriptional regulation. PMID 26212009
TCF3 represses the expression of CR2 by transcriptional regulation (indirect). PMID 11739509